EC 1.1.1.105, retinol dehydrogenase (SABIO-RK enzyme)
Other names: retinol:NAD+ oxidoreductase; retinol (vitamin A1) dehydrogenase; MDR; microsomal retinol dehydrogenase; all-trans retinol dehydrogenase; retinal reductase; retinene reductase
Class: Oxidoreductases > Acting on the CH-OH group of donors > With NAD(+) or NADP(+) as acceptor

Reactions measured:
- NAD+ + Retinol <-> NADH + H+ + all-trans-Retinal
- NAD+ + 5alpha-Androstane-3alpha-ol-17-one <-> NADH + H+ + 5alpha-Androstane-3,17-dione
- NADP+ + 5alpha-Androstane-3alpha-ol-17-one <-> H+ + NADPH + 5alpha-Androstane-3,17-dione
- NAD+ + 11-cis-Retinol <-> NADH + H+ + 11-cis-Retinal
- NADH + H+ + 5alpha-Androstane-17beta-ol-3-one <-> NAD+ + 5alpha-Androstane-3alpha,17beta-diol
- H+ + NADPH + 5alpha-Androstane-17beta-ol-3-one <-> NADP+ + 5alpha-Androstane-3alpha,17beta-diol
- H+ + NADPH + 13-cis-Retinal <-> NADP+ + 13-cis-Retinol
- H+ + NADPH + all-trans-Retinal <-> NADP+ + Retinol
- H+ + NADPH + 9-cis-Retinal <-> NADP+ + 9-cis-Retinol